# Adenocarcinoma of prostate
Organism: Homo sapiens
Source: DisGeNet, disease

Members (20):
1. AKT1, AR, ATM, AURKA, AXIN1, BRAF, BRCA1, BRCA2, CHEK2, EGFR, EPHB2, FANCA, FOXA1, HDAC2, KLF6, MAD1L1, MYC, PALB2, PTEN, SPOP